Curated chemical-gene interactions, Comparative Toxicogenomics Database (part 83 of 110)
Organism: Homo sapiens

- [NOG protein co-treated with Phenylmercuric Acetate co-treated with the compound co-treated with 4-(5-benzo(1,3)dioxol-5-yl-4-pyridin-2-yl-1H-imidazol-2-yl)benzamide] results in decreased expression of THRA mRNA (PMID 27188386)
- [NOG protein co-treated with Phenylmercuric Acetate co-treated with the compound co-treated with 4-(5-benzo(1,3)dioxol-5-yl-4-pyridin-2-yl-1H-imidazol-2-yl)benzamide] results in decreased expression of THY1 mRNA (PMID 27188386)
- [NOG protein co-treated with Phenylmercuric Acetate co-treated with the compound co-treated with 4-(5-benzo(1,3)dioxol-5-yl-4-pyridin-2-yl-1H-imidazol-2-yl)benzamide] results in decreased expression of TIGD7 mRNA (PMID 27188386)
- [NOG protein co-treated with Phenylmercuric Acetate co-treated with the compound co-treated with 4-(5-benzo(1,3)dioxol-5-yl-4-pyridin-2-yl-1H-imidazol-2-yl)benzamide] results in decreased expression of TIMELESS mRNA (PMID 27188386)
- [NOG protein co-treated with Phenylmercuric Acetate co-treated with the compound co-treated with 4-(5-benzo(1,3)dioxol-5-yl-4-pyridin-2-yl-1H-imidazol-2-yl)benzamide] results in decreased expression of TINCR mRNA (PMID 27188386)
- [NOG protein co-treated with Phenylmercuric Acetate co-treated with the compound co-treated with 4-(5-benzo(1,3)dioxol-5-yl-4-pyridin-2-yl-1H-imidazol-2-yl)benzamide] results in decreased expression of TJP3 mRNA (PMID 27188386)
- [NOG protein co-treated with Phenylmercuric Acetate co-treated with the compound co-treated with 4-(5-benzo(1,3)dioxol-5-yl-4-pyridin-2-yl-1H-imidazol-2-yl)benzamide] results in decreased expression of TKFC mRNA (PMID 27188386)
- [NOG protein co-treated with Phenylmercuric Acetate co-treated with the compound co-treated with 4-(5-benzo(1,3)dioxol-5-yl-4-pyridin-2-yl-1H-imidazol-2-yl)benzamide] results in decreased expression of TLCD5 mRNA (PMID 27188386)
- [NOG protein co-treated with Phenylmercuric Acetate co-treated with the compound co-treated with 4-(5-benzo(1,3)dioxol-5-yl-4-pyridin-2-yl-1H-imidazol-2-yl)benzamide] results in decreased expression of TLE3 mRNA (PMID 27188386)
- [NOG protein co-treated with Phenylmercuric Acetate co-treated with the compound co-treated with 4-(5-benzo(1,3)dioxol-5-yl-4-pyridin-2-yl-1H-imidazol-2-yl)benzamide] results in decreased expression of TLE4 mRNA (PMID 27188386)
- [NOG protein co-treated with Phenylmercuric Acetate co-treated with the compound co-treated with 4-(5-benzo(1,3)dioxol-5-yl-4-pyridin-2-yl-1H-imidazol-2-yl)benzamide] results in decreased expression of TLK2 mRNA (PMID 27188386)
- [NOG protein co-treated with Phenylmercuric Acetate co-treated with the compound co-treated with 4-(5-benzo(1,3)dioxol-5-yl-4-pyridin-2-yl-1H-imidazol-2-yl)benzamide] results in decreased expression of TLL2 mRNA (PMID 27188386)
- [NOG protein co-treated with Phenylmercuric Acetate co-treated with the compound co-treated with 4-(5-benzo(1,3)dioxol-5-yl-4-pyridin-2-yl-1H-imidazol-2-yl)benzamide] results in decreased expression of TMC7 mRNA (PMID 27188386)
- [NOG protein co-treated with Phenylmercuric Acetate co-treated with the compound co-treated with 4-(5-benzo(1,3)dioxol-5-yl-4-pyridin-2-yl-1H-imidazol-2-yl)benzamide] results in decreased expression of TMCC3 mRNA (PMID 27188386)
- [NOG protein co-treated with Phenylmercuric Acetate co-treated with the compound co-treated with 4-(5-benzo(1,3)dioxol-5-yl-4-pyridin-2-yl-1H-imidazol-2-yl)benzamide] results in decreased expression of TMCO5B mRNA (PMID 27188386)
- [NOG protein co-treated with Phenylmercuric Acetate co-treated with the compound co-treated with 4-(5-benzo(1,3)dioxol-5-yl-4-pyridin-2-yl-1H-imidazol-2-yl)benzamide] results in decreased expression of TMCO6 mRNA (PMID 27188386)
- [NOG protein co-treated with Phenylmercuric Acetate co-treated with the compound co-treated with 4-(5-benzo(1,3)dioxol-5-yl-4-pyridin-2-yl-1H-imidazol-2-yl)benzamide] results in decreased expression of TMED8 mRNA (PMID 27188386)
- [NOG protein co-treated with Phenylmercuric Acetate co-treated with the compound co-treated with 4-(5-benzo(1,3)dioxol-5-yl-4-pyridin-2-yl-1H-imidazol-2-yl)benzamide] results in decreased expression of TMEM108 mRNA (PMID 27188386)
- [NOG protein co-treated with Phenylmercuric Acetate co-treated with the compound co-treated with 4-(5-benzo(1,3)dioxol-5-yl-4-pyridin-2-yl-1H-imidazol-2-yl)benzamide] results in decreased expression of TMEM121B mRNA (PMID 27188386)
- [NOG protein co-treated with Phenylmercuric Acetate co-treated with the compound co-treated with 4-(5-benzo(1,3)dioxol-5-yl-4-pyridin-2-yl-1H-imidazol-2-yl)benzamide] results in decreased expression of TMEM132E mRNA (PMID 27188386)
- [NOG protein co-treated with Phenylmercuric Acetate co-treated with the compound co-treated with 4-(5-benzo(1,3)dioxol-5-yl-4-pyridin-2-yl-1H-imidazol-2-yl)benzamide] results in decreased expression of TMEM150C mRNA (PMID 27188386)
- [NOG protein co-treated with Phenylmercuric Acetate co-treated with the compound co-treated with 4-(5-benzo(1,3)dioxol-5-yl-4-pyridin-2-yl-1H-imidazol-2-yl)benzamide] results in decreased expression of TMEM158 mRNA (PMID 27188386)
- [NOG protein co-treated with Phenylmercuric Acetate co-treated with the compound co-treated with 4-(5-benzo(1,3)dioxol-5-yl-4-pyridin-2-yl-1H-imidazol-2-yl)benzamide] results in decreased expression of TMEM161B-DT mRNA (PMID 27188386)
- [NOG protein co-treated with Phenylmercuric Acetate co-treated with the compound co-treated with 4-(5-benzo(1,3)dioxol-5-yl-4-pyridin-2-yl-1H-imidazol-2-yl)benzamide] results in decreased expression of TMEM163 mRNA (PMID 27188386)
- [NOG protein co-treated with Phenylmercuric Acetate co-treated with the compound co-treated with 4-(5-benzo(1,3)dioxol-5-yl-4-pyridin-2-yl-1H-imidazol-2-yl)benzamide] results in decreased expression of TMEM169 mRNA (PMID 27188386)
- [NOG protein co-treated with Phenylmercuric Acetate co-treated with the compound co-treated with 4-(5-benzo(1,3)dioxol-5-yl-4-pyridin-2-yl-1H-imidazol-2-yl)benzamide] results in decreased expression of TMEM185B mRNA (PMID 27188386)
- [NOG protein co-treated with Phenylmercuric Acetate co-treated with the compound co-treated with 4-(5-benzo(1,3)dioxol-5-yl-4-pyridin-2-yl-1H-imidazol-2-yl)benzamide] results in decreased expression of TMEM18 mRNA (PMID 27188386)
- [NOG protein co-treated with Phenylmercuric Acetate co-treated with the compound co-treated with 4-(5-benzo(1,3)dioxol-5-yl-4-pyridin-2-yl-1H-imidazol-2-yl)benzamide] results in decreased expression of TMEM209 mRNA (PMID 27188386)
- [NOG protein co-treated with Phenylmercuric Acetate co-treated with the compound co-treated with 4-(5-benzo(1,3)dioxol-5-yl-4-pyridin-2-yl-1H-imidazol-2-yl)benzamide] results in decreased expression of TMEM231 mRNA (PMID 27188386)
- [NOG protein co-treated with Phenylmercuric Acetate co-treated with the compound co-treated with 4-(5-benzo(1,3)dioxol-5-yl-4-pyridin-2-yl-1H-imidazol-2-yl)benzamide] results in decreased expression of TMEM35A mRNA (PMID 27188386)
- [NOG protein co-treated with Phenylmercuric Acetate co-treated with the compound co-treated with 4-(5-benzo(1,3)dioxol-5-yl-4-pyridin-2-yl-1H-imidazol-2-yl)benzamide] results in decreased expression of TMEM42 mRNA (PMID 27188386)
- [NOG protein co-treated with Phenylmercuric Acetate co-treated with the compound co-treated with 4-(5-benzo(1,3)dioxol-5-yl-4-pyridin-2-yl-1H-imidazol-2-yl)benzamide] results in decreased expression of TMEM44 mRNA (PMID 27188386)
- [NOG protein co-treated with Phenylmercuric Acetate co-treated with the compound co-treated with 4-(5-benzo(1,3)dioxol-5-yl-4-pyridin-2-yl-1H-imidazol-2-yl)benzamide] results in decreased expression of TMEM45A mRNA (PMID 27188386)
- [NOG protein co-treated with Phenylmercuric Acetate co-treated with the compound co-treated with 4-(5-benzo(1,3)dioxol-5-yl-4-pyridin-2-yl-1H-imidazol-2-yl)benzamide] results in decreased expression of TMEM52 mRNA (PMID 27188386)
- [NOG protein co-treated with Phenylmercuric Acetate co-treated with the compound co-treated with 4-(5-benzo(1,3)dioxol-5-yl-4-pyridin-2-yl-1H-imidazol-2-yl)benzamide] results in decreased expression of TMEM74 mRNA (PMID 27188386)
- [NOG protein co-treated with Phenylmercuric Acetate co-treated with the compound co-treated with 4-(5-benzo(1,3)dioxol-5-yl-4-pyridin-2-yl-1H-imidazol-2-yl)benzamide] results in decreased expression of TMPO-AS1 mRNA (PMID 27188386)
- [NOG protein co-treated with Phenylmercuric Acetate co-treated with the compound co-treated with 4-(5-benzo(1,3)dioxol-5-yl-4-pyridin-2-yl-1H-imidazol-2-yl)benzamide] results in decreased expression of TMPO mRNA (PMID 27188386)
- [NOG protein co-treated with Phenylmercuric Acetate co-treated with the compound co-treated with 4-(5-benzo(1,3)dioxol-5-yl-4-pyridin-2-yl-1H-imidazol-2-yl)benzamide] results in decreased expression of TMSB15A mRNA (PMID 27188386)
- [NOG protein co-treated with Phenylmercuric Acetate co-treated with the compound co-treated with 4-(5-benzo(1,3)dioxol-5-yl-4-pyridin-2-yl-1H-imidazol-2-yl)benzamide] results in decreased expression of TMTC4 mRNA (PMID 27188386)
- [NOG protein co-treated with Phenylmercuric Acetate co-treated with the compound co-treated with 4-(5-benzo(1,3)dioxol-5-yl-4-pyridin-2-yl-1H-imidazol-2-yl)benzamide] results in decreased expression of TNFRSF19 mRNA (PMID 27188386)
- [NOG protein co-treated with Phenylmercuric Acetate co-treated with the compound co-treated with 4-(5-benzo(1,3)dioxol-5-yl-4-pyridin-2-yl-1H-imidazol-2-yl)benzamide] results in decreased expression of TNFSF11 mRNA (PMID 27188386)
- [NOG protein co-treated with Phenylmercuric Acetate co-treated with the compound co-treated with 4-(5-benzo(1,3)dioxol-5-yl-4-pyridin-2-yl-1H-imidazol-2-yl)benzamide] results in decreased expression of TNNI3 mRNA (PMID 27188386)
- [NOG protein co-treated with Phenylmercuric Acetate co-treated with the compound co-treated with 4-(5-benzo(1,3)dioxol-5-yl-4-pyridin-2-yl-1H-imidazol-2-yl)benzamide] results in decreased expression of TNNT1 mRNA (PMID 27188386)
- [NOG protein co-treated with Phenylmercuric Acetate co-treated with the compound co-treated with 4-(5-benzo(1,3)dioxol-5-yl-4-pyridin-2-yl-1H-imidazol-2-yl)benzamide] results in decreased expression of TNRC6A mRNA (PMID 27188386)
- [NOG protein co-treated with Phenylmercuric Acetate co-treated with the compound co-treated with 4-(5-benzo(1,3)dioxol-5-yl-4-pyridin-2-yl-1H-imidazol-2-yl)benzamide] results in decreased expression of TNRC6C mRNA (PMID 27188386)
- [NOG protein co-treated with Phenylmercuric Acetate co-treated with the compound co-treated with 4-(5-benzo(1,3)dioxol-5-yl-4-pyridin-2-yl-1H-imidazol-2-yl)benzamide] results in decreased expression of TOB1-AS1 mRNA (PMID 27188386)
- [NOG protein co-treated with Phenylmercuric Acetate co-treated with the compound co-treated with 4-(5-benzo(1,3)dioxol-5-yl-4-pyridin-2-yl-1H-imidazol-2-yl)benzamide] results in decreased expression of TOP2A mRNA (PMID 27188386)
- [NOG protein co-treated with Phenylmercuric Acetate co-treated with the compound co-treated with 4-(5-benzo(1,3)dioxol-5-yl-4-pyridin-2-yl-1H-imidazol-2-yl)benzamide] results in decreased expression of TOX2 mRNA (PMID 27188386)
- [NOG protein co-treated with Phenylmercuric Acetate co-treated with the compound co-treated with 4-(5-benzo(1,3)dioxol-5-yl-4-pyridin-2-yl-1H-imidazol-2-yl)benzamide] results in decreased expression of TOX3 mRNA (PMID 27188386)
- [NOG protein co-treated with Phenylmercuric Acetate co-treated with the compound co-treated with 4-(5-benzo(1,3)dioxol-5-yl-4-pyridin-2-yl-1H-imidazol-2-yl)benzamide] results in decreased expression of TPBG mRNA (PMID 27188386)
- [NOG protein co-treated with Phenylmercuric Acetate co-treated with the compound co-treated with 4-(5-benzo(1,3)dioxol-5-yl-4-pyridin-2-yl-1H-imidazol-2-yl)benzamide] results in decreased expression of TPD52 mRNA (PMID 27188386)
- [NOG protein co-treated with Phenylmercuric Acetate co-treated with the compound co-treated with 4-(5-benzo(1,3)dioxol-5-yl-4-pyridin-2-yl-1H-imidazol-2-yl)benzamide] results in decreased expression of TPR mRNA (PMID 27188386)
- [NOG protein co-treated with Phenylmercuric Acetate co-treated with the compound co-treated with 4-(5-benzo(1,3)dioxol-5-yl-4-pyridin-2-yl-1H-imidazol-2-yl)benzamide] results in decreased expression of TRA2B mRNA (PMID 27188386)
- [NOG protein co-treated with Phenylmercuric Acetate co-treated with the compound co-treated with 4-(5-benzo(1,3)dioxol-5-yl-4-pyridin-2-yl-1H-imidazol-2-yl)benzamide] results in decreased expression of TRAF3IP2-AS1 mRNA (PMID 27188386)
- [NOG protein co-treated with Phenylmercuric Acetate co-treated with the compound co-treated with 4-(5-benzo(1,3)dioxol-5-yl-4-pyridin-2-yl-1H-imidazol-2-yl)benzamide] results in decreased expression of TRAPPC11 mRNA (PMID 27188386)
- [NOG protein co-treated with Phenylmercuric Acetate co-treated with the compound co-treated with 4-(5-benzo(1,3)dioxol-5-yl-4-pyridin-2-yl-1H-imidazol-2-yl)benzamide] results in decreased expression of TRAPPC6A mRNA (PMID 27188386)
- [NOG protein co-treated with Phenylmercuric Acetate co-treated with the compound co-treated with 4-(5-benzo(1,3)dioxol-5-yl-4-pyridin-2-yl-1H-imidazol-2-yl)benzamide] results in decreased expression of TRDMT1 mRNA (PMID 27188386)
- [NOG protein co-treated with Phenylmercuric Acetate co-treated with the compound co-treated with 4-(5-benzo(1,3)dioxol-5-yl-4-pyridin-2-yl-1H-imidazol-2-yl)benzamide] results in decreased expression of TRERF1 mRNA (PMID 27188386)
- [NOG protein co-treated with Phenylmercuric Acetate co-treated with the compound co-treated with 4-(5-benzo(1,3)dioxol-5-yl-4-pyridin-2-yl-1H-imidazol-2-yl)benzamide] results in decreased expression of TRIB1 mRNA (PMID 27188386)
- [NOG protein co-treated with Phenylmercuric Acetate co-treated with the compound co-treated with 4-(5-benzo(1,3)dioxol-5-yl-4-pyridin-2-yl-1H-imidazol-2-yl)benzamide] results in decreased expression of TRIL mRNA (PMID 27188386)
- [NOG protein co-treated with Phenylmercuric Acetate co-treated with the compound co-treated with 4-(5-benzo(1,3)dioxol-5-yl-4-pyridin-2-yl-1H-imidazol-2-yl)benzamide] results in decreased expression of TRIM14 mRNA (PMID 27188386)
- [NOG protein co-treated with Phenylmercuric Acetate co-treated with the compound co-treated with 4-(5-benzo(1,3)dioxol-5-yl-4-pyridin-2-yl-1H-imidazol-2-yl)benzamide] results in decreased expression of TRIM16L mRNA (PMID 27188386)
- [NOG protein co-treated with Phenylmercuric Acetate co-treated with the compound co-treated with 4-(5-benzo(1,3)dioxol-5-yl-4-pyridin-2-yl-1H-imidazol-2-yl)benzamide] results in decreased expression of TRIM2 mRNA (PMID 27188386)
- [NOG protein co-treated with Phenylmercuric Acetate co-treated with the compound co-treated with 4-(5-benzo(1,3)dioxol-5-yl-4-pyridin-2-yl-1H-imidazol-2-yl)benzamide] results in decreased expression of TRIM36 mRNA (PMID 27188386)
- [NOG protein co-treated with Phenylmercuric Acetate co-treated with the compound co-treated with 4-(5-benzo(1,3)dioxol-5-yl-4-pyridin-2-yl-1H-imidazol-2-yl)benzamide] results in decreased expression of TRMT1L mRNA (PMID 27188386)
- [NOG protein co-treated with Phenylmercuric Acetate co-treated with the compound co-treated with 4-(5-benzo(1,3)dioxol-5-yl-4-pyridin-2-yl-1H-imidazol-2-yl)benzamide] results in decreased expression of TRPC4 mRNA (PMID 27188386)
- [NOG protein co-treated with Phenylmercuric Acetate co-treated with the compound co-treated with 4-(5-benzo(1,3)dioxol-5-yl-4-pyridin-2-yl-1H-imidazol-2-yl)benzamide] results in decreased expression of TRPM4 mRNA (PMID 27188386)
- [NOG protein co-treated with Phenylmercuric Acetate co-treated with the compound co-treated with 4-(5-benzo(1,3)dioxol-5-yl-4-pyridin-2-yl-1H-imidazol-2-yl)benzamide] results in decreased expression of TSFM mRNA (PMID 27188386)
- [NOG protein co-treated with Phenylmercuric Acetate co-treated with the compound co-treated with 4-(5-benzo(1,3)dioxol-5-yl-4-pyridin-2-yl-1H-imidazol-2-yl)benzamide] results in decreased expression of TSHZ2 mRNA (PMID 27188386)
- [NOG protein co-treated with Phenylmercuric Acetate co-treated with the compound co-treated with 4-(5-benzo(1,3)dioxol-5-yl-4-pyridin-2-yl-1H-imidazol-2-yl)benzamide] results in decreased expression of TSPAN33 mRNA (PMID 27188386)
- [NOG protein co-treated with Phenylmercuric Acetate co-treated with the compound co-treated with 4-(5-benzo(1,3)dioxol-5-yl-4-pyridin-2-yl-1H-imidazol-2-yl)benzamide] results in decreased expression of TSPOAP1-AS1 mRNA (PMID 27188386)
- [NOG protein co-treated with Phenylmercuric Acetate co-treated with the compound co-treated with 4-(5-benzo(1,3)dioxol-5-yl-4-pyridin-2-yl-1H-imidazol-2-yl)benzamide] results in decreased expression of TSPOAP1 mRNA (PMID 27188386)
- [NOG protein co-treated with Phenylmercuric Acetate co-treated with the compound co-treated with 4-(5-benzo(1,3)dioxol-5-yl-4-pyridin-2-yl-1H-imidazol-2-yl)benzamide] results in decreased expression of TTF1 mRNA (PMID 27188386)
- [NOG protein co-treated with Phenylmercuric Acetate co-treated with the compound co-treated with 4-(5-benzo(1,3)dioxol-5-yl-4-pyridin-2-yl-1H-imidazol-2-yl)benzamide] results in decreased expression of TTLL6 mRNA (PMID 27188386)
- [NOG protein co-treated with Phenylmercuric Acetate co-treated with the compound co-treated with 4-(5-benzo(1,3)dioxol-5-yl-4-pyridin-2-yl-1H-imidazol-2-yl)benzamide] results in decreased expression of TTYH1 mRNA (PMID 27188386)
- [NOG protein co-treated with Phenylmercuric Acetate co-treated with the compound co-treated with 4-(5-benzo(1,3)dioxol-5-yl-4-pyridin-2-yl-1H-imidazol-2-yl)benzamide] results in decreased expression of TTYH2 mRNA (PMID 27188386)
- [NOG protein co-treated with Phenylmercuric Acetate co-treated with the compound co-treated with 4-(5-benzo(1,3)dioxol-5-yl-4-pyridin-2-yl-1H-imidazol-2-yl)benzamide] results in decreased expression of TUBGCP3 mRNA (PMID 27188386)
- [NOG protein co-treated with Phenylmercuric Acetate co-treated with the compound co-treated with 4-(5-benzo(1,3)dioxol-5-yl-4-pyridin-2-yl-1H-imidazol-2-yl)benzamide] results in decreased expression of TUB mRNA (PMID 27188386)
- [NOG protein co-treated with Phenylmercuric Acetate co-treated with the compound co-treated with 4-(5-benzo(1,3)dioxol-5-yl-4-pyridin-2-yl-1H-imidazol-2-yl)benzamide] results in decreased expression of TVP23A mRNA (PMID 27188386)
- [NOG protein co-treated with Phenylmercuric Acetate co-treated with the compound co-treated with 4-(5-benzo(1,3)dioxol-5-yl-4-pyridin-2-yl-1H-imidazol-2-yl)benzamide] results in decreased expression of TWIST2 mRNA (PMID 27188386)
- [NOG protein co-treated with Phenylmercuric Acetate co-treated with the compound co-treated with 4-(5-benzo(1,3)dioxol-5-yl-4-pyridin-2-yl-1H-imidazol-2-yl)benzamide] results in decreased expression of TXNDC16 mRNA (PMID 27188386)
- [NOG protein co-treated with Phenylmercuric Acetate co-treated with the compound co-treated with 4-(5-benzo(1,3)dioxol-5-yl-4-pyridin-2-yl-1H-imidazol-2-yl)benzamide] results in decreased expression of TXNIP mRNA (PMID 27188386)
- [NOG protein co-treated with Phenylmercuric Acetate co-treated with the compound co-treated with 4-(5-benzo(1,3)dioxol-5-yl-4-pyridin-2-yl-1H-imidazol-2-yl)benzamide] results in decreased expression of TYSND1 mRNA (PMID 27188386)
- [NOG protein co-treated with Phenylmercuric Acetate co-treated with the compound co-treated with 4-(5-benzo(1,3)dioxol-5-yl-4-pyridin-2-yl-1H-imidazol-2-yl)benzamide] results in decreased expression of UBE2D3 mRNA (PMID 27188386)
- [NOG protein co-treated with Phenylmercuric Acetate co-treated with the compound co-treated with 4-(5-benzo(1,3)dioxol-5-yl-4-pyridin-2-yl-1H-imidazol-2-yl)benzamide] results in decreased expression of UBE2I mRNA (PMID 27188386)
- [NOG protein co-treated with Phenylmercuric Acetate co-treated with the compound co-treated with 4-(5-benzo(1,3)dioxol-5-yl-4-pyridin-2-yl-1H-imidazol-2-yl)benzamide] results in decreased expression of UBE2L6 mRNA (PMID 27188386)
- [NOG protein co-treated with Phenylmercuric Acetate co-treated with the compound co-treated with 4-(5-benzo(1,3)dioxol-5-yl-4-pyridin-2-yl-1H-imidazol-2-yl)benzamide] results in decreased expression of UBE2QL1 mRNA (PMID 27188386)
- [NOG protein co-treated with Phenylmercuric Acetate co-treated with the compound co-treated with 4-(5-benzo(1,3)dioxol-5-yl-4-pyridin-2-yl-1H-imidazol-2-yl)benzamide] results in decreased expression of UBE3D mRNA (PMID 27188386)
- [NOG protein co-treated with Phenylmercuric Acetate co-treated with the compound co-treated with 4-(5-benzo(1,3)dioxol-5-yl-4-pyridin-2-yl-1H-imidazol-2-yl)benzamide] results in decreased expression of UBL7-DT mRNA (PMID 27188386)
- [NOG protein co-treated with Phenylmercuric Acetate co-treated with the compound co-treated with 4-(5-benzo(1,3)dioxol-5-yl-4-pyridin-2-yl-1H-imidazol-2-yl)benzamide] results in decreased expression of UBN2 mRNA (PMID 27188386)
- [NOG protein co-treated with Phenylmercuric Acetate co-treated with the compound co-treated with 4-(5-benzo(1,3)dioxol-5-yl-4-pyridin-2-yl-1H-imidazol-2-yl)benzamide] results in decreased expression of UBR5 mRNA (PMID 27188386)
- [NOG protein co-treated with Phenylmercuric Acetate co-treated with the compound co-treated with 4-(5-benzo(1,3)dioxol-5-yl-4-pyridin-2-yl-1H-imidazol-2-yl)benzamide] results in decreased expression of ULK4 mRNA (PMID 27188386)
- [NOG protein co-treated with Phenylmercuric Acetate co-treated with the compound co-treated with 4-(5-benzo(1,3)dioxol-5-yl-4-pyridin-2-yl-1H-imidazol-2-yl)benzamide] results in decreased expression of UNC5A mRNA (PMID 27188386)
- [NOG protein co-treated with Phenylmercuric Acetate co-treated with the compound co-treated with 4-(5-benzo(1,3)dioxol-5-yl-4-pyridin-2-yl-1H-imidazol-2-yl)benzamide] results in decreased expression of UNG mRNA (PMID 27188386)
- [NOG protein co-treated with Phenylmercuric Acetate co-treated with the compound co-treated with 4-(5-benzo(1,3)dioxol-5-yl-4-pyridin-2-yl-1H-imidazol-2-yl)benzamide] results in decreased expression of UPK1A mRNA (PMID 27188386)
- [NOG protein co-treated with Phenylmercuric Acetate co-treated with the compound co-treated with 4-(5-benzo(1,3)dioxol-5-yl-4-pyridin-2-yl-1H-imidazol-2-yl)benzamide] results in decreased expression of URI1 mRNA (PMID 27188386)
- [NOG protein co-treated with Phenylmercuric Acetate co-treated with the compound co-treated with 4-(5-benzo(1,3)dioxol-5-yl-4-pyridin-2-yl-1H-imidazol-2-yl)benzamide] results in decreased expression of USP13 mRNA (PMID 27188386)
- [NOG protein co-treated with Phenylmercuric Acetate co-treated with the compound co-treated with 4-(5-benzo(1,3)dioxol-5-yl-4-pyridin-2-yl-1H-imidazol-2-yl)benzamide] results in decreased expression of USP2 mRNA (PMID 27188386)
- [NOG protein co-treated with Phenylmercuric Acetate co-treated with the compound co-treated with 4-(5-benzo(1,3)dioxol-5-yl-4-pyridin-2-yl-1H-imidazol-2-yl)benzamide] results in decreased expression of USP44 mRNA (PMID 27188386)
- [NOG protein co-treated with Phenylmercuric Acetate co-treated with the compound co-treated with 4-(5-benzo(1,3)dioxol-5-yl-4-pyridin-2-yl-1H-imidazol-2-yl)benzamide] results in decreased expression of USP47 mRNA (PMID 27188386)
- [NOG protein co-treated with Phenylmercuric Acetate co-treated with the compound co-treated with 4-(5-benzo(1,3)dioxol-5-yl-4-pyridin-2-yl-1H-imidazol-2-yl)benzamide] results in decreased expression of USP49 mRNA (PMID 27188386)
- [NOG protein co-treated with Phenylmercuric Acetate co-treated with the compound co-treated with 4-(5-benzo(1,3)dioxol-5-yl-4-pyridin-2-yl-1H-imidazol-2-yl)benzamide] results in decreased expression of VAMP1 mRNA (PMID 27188386)
- [NOG protein co-treated with Phenylmercuric Acetate co-treated with the compound co-treated with 4-(5-benzo(1,3)dioxol-5-yl-4-pyridin-2-yl-1H-imidazol-2-yl)benzamide] results in decreased expression of VASH1 mRNA (PMID 27188386)
- [NOG protein co-treated with Phenylmercuric Acetate co-treated with the compound co-treated with 4-(5-benzo(1,3)dioxol-5-yl-4-pyridin-2-yl-1H-imidazol-2-yl)benzamide] results in decreased expression of VCAM1 mRNA (PMID 27188386)
- [NOG protein co-treated with Phenylmercuric Acetate co-treated with the compound co-treated with 4-(5-benzo(1,3)dioxol-5-yl-4-pyridin-2-yl-1H-imidazol-2-yl)benzamide] results in decreased expression of VPS37D mRNA (PMID 27188386)
- [NOG protein co-treated with Phenylmercuric Acetate co-treated with the compound co-treated with 4-(5-benzo(1,3)dioxol-5-yl-4-pyridin-2-yl-1H-imidazol-2-yl)benzamide] results in decreased expression of VSIG10L mRNA (PMID 27188386)
- [NOG protein co-treated with Phenylmercuric Acetate co-treated with the compound co-treated with 4-(5-benzo(1,3)dioxol-5-yl-4-pyridin-2-yl-1H-imidazol-2-yl)benzamide] results in decreased expression of VSNL1 mRNA (PMID 27188386)
- [NOG protein co-treated with Phenylmercuric Acetate co-treated with the compound co-treated with 4-(5-benzo(1,3)dioxol-5-yl-4-pyridin-2-yl-1H-imidazol-2-yl)benzamide] results in decreased expression of VSX1 mRNA (PMID 27188386)
- [NOG protein co-treated with Phenylmercuric Acetate co-treated with the compound co-treated with 4-(5-benzo(1,3)dioxol-5-yl-4-pyridin-2-yl-1H-imidazol-2-yl)benzamide] results in decreased expression of VTI1A mRNA (PMID 27188386)
- [NOG protein co-treated with Phenylmercuric Acetate co-treated with the compound co-treated with 4-(5-benzo(1,3)dioxol-5-yl-4-pyridin-2-yl-1H-imidazol-2-yl)benzamide] results in decreased expression of VWDE mRNA (PMID 27188386)
- [NOG protein co-treated with Phenylmercuric Acetate co-treated with the compound co-treated with 4-(5-benzo(1,3)dioxol-5-yl-4-pyridin-2-yl-1H-imidazol-2-yl)benzamide] results in decreased expression of VWF mRNA (PMID 27188386)
- [NOG protein co-treated with Phenylmercuric Acetate co-treated with the compound co-treated with 4-(5-benzo(1,3)dioxol-5-yl-4-pyridin-2-yl-1H-imidazol-2-yl)benzamide] results in decreased expression of WASF3 mRNA (PMID 27188386)
- [NOG protein co-treated with Phenylmercuric Acetate co-treated with the compound co-treated with 4-(5-benzo(1,3)dioxol-5-yl-4-pyridin-2-yl-1H-imidazol-2-yl)benzamide] results in decreased expression of WDFY1 mRNA (PMID 27188386)
- [NOG protein co-treated with Phenylmercuric Acetate co-treated with the compound co-treated with 4-(5-benzo(1,3)dioxol-5-yl-4-pyridin-2-yl-1H-imidazol-2-yl)benzamide] results in decreased expression of WDFY3-AS2 mRNA (PMID 27188386)
- [NOG protein co-treated with Phenylmercuric Acetate co-treated with the compound co-treated with 4-(5-benzo(1,3)dioxol-5-yl-4-pyridin-2-yl-1H-imidazol-2-yl)benzamide] results in decreased expression of WDHD1 mRNA (PMID 27188386)
- [NOG protein co-treated with Phenylmercuric Acetate co-treated with the compound co-treated with 4-(5-benzo(1,3)dioxol-5-yl-4-pyridin-2-yl-1H-imidazol-2-yl)benzamide] results in decreased expression of WDR33 mRNA (PMID 27188386)
- [NOG protein co-treated with Phenylmercuric Acetate co-treated with the compound co-treated with 4-(5-benzo(1,3)dioxol-5-yl-4-pyridin-2-yl-1H-imidazol-2-yl)benzamide] results in decreased expression of WDR35 mRNA (PMID 27188386)
- [NOG protein co-treated with Phenylmercuric Acetate co-treated with the compound co-treated with 4-(5-benzo(1,3)dioxol-5-yl-4-pyridin-2-yl-1H-imidazol-2-yl)benzamide] results in decreased expression of WDR54 mRNA (PMID 27188386)
- [NOG protein co-treated with Phenylmercuric Acetate co-treated with the compound co-treated with 4-(5-benzo(1,3)dioxol-5-yl-4-pyridin-2-yl-1H-imidazol-2-yl)benzamide] results in decreased expression of WDR59 mRNA (PMID 27188386)
- [NOG protein co-treated with Phenylmercuric Acetate co-treated with the compound co-treated with 4-(5-benzo(1,3)dioxol-5-yl-4-pyridin-2-yl-1H-imidazol-2-yl)benzamide] results in decreased expression of WDR76 mRNA (PMID 27188386)
- [NOG protein co-treated with Phenylmercuric Acetate co-treated with the compound co-treated with 4-(5-benzo(1,3)dioxol-5-yl-4-pyridin-2-yl-1H-imidazol-2-yl)benzamide] results in decreased expression of WIPF1 mRNA (PMID 27188386)
- [NOG protein co-treated with Phenylmercuric Acetate co-treated with the compound co-treated with 4-(5-benzo(1,3)dioxol-5-yl-4-pyridin-2-yl-1H-imidazol-2-yl)benzamide] results in decreased expression of WIPF3 mRNA (PMID 27188386)
- [NOG protein co-treated with Phenylmercuric Acetate co-treated with the compound co-treated with 4-(5-benzo(1,3)dioxol-5-yl-4-pyridin-2-yl-1H-imidazol-2-yl)benzamide] results in decreased expression of WNT5B mRNA (PMID 27188386)
- [NOG protein co-treated with Phenylmercuric Acetate co-treated with the compound co-treated with 4-(5-benzo(1,3)dioxol-5-yl-4-pyridin-2-yl-1H-imidazol-2-yl)benzamide] results in decreased expression of WSCD1 mRNA (PMID 27188386)
- [NOG protein co-treated with Phenylmercuric Acetate co-treated with the compound co-treated with 4-(5-benzo(1,3)dioxol-5-yl-4-pyridin-2-yl-1H-imidazol-2-yl)benzamide] results in decreased expression of WSCD2 mRNA (PMID 27188386)
- [NOG protein co-treated with Phenylmercuric Acetate co-treated with the compound co-treated with 4-(5-benzo(1,3)dioxol-5-yl-4-pyridin-2-yl-1H-imidazol-2-yl)benzamide] results in decreased expression of XK mRNA (PMID 27188386)
- [NOG protein co-treated with Phenylmercuric Acetate co-treated with the compound co-treated with 4-(5-benzo(1,3)dioxol-5-yl-4-pyridin-2-yl-1H-imidazol-2-yl)benzamide] results in decreased expression of XPNPEP3 mRNA (PMID 27188386)
- [NOG protein co-treated with Phenylmercuric Acetate co-treated with the compound co-treated with 4-(5-benzo(1,3)dioxol-5-yl-4-pyridin-2-yl-1H-imidazol-2-yl)benzamide] results in decreased expression of XYLT1 mRNA (PMID 27188386)
- [NOG protein co-treated with Phenylmercuric Acetate co-treated with the compound co-treated with 4-(5-benzo(1,3)dioxol-5-yl-4-pyridin-2-yl-1H-imidazol-2-yl)benzamide] results in decreased expression of YLPM1 mRNA (PMID 27188386)

Compound: dorsomorphin (MeSH C516138)
